A drug

Properties:
* Formula: C34H32BrN6O3. Na
* Exact mass: 674.1617
* Mol weight: 675.55

Efficacy:
* Antiviral, NS5B polymerase inhibitor

Targets:
* HCV NS5B polymerase

Pathways of the targets:
* Viral genome structure (ko03230)
* Viral replication (ko03240)
* Hepatitis C (ko05160)

Class:
* Antiviral
* DG03198  Anti-HCV agent
* DG02000  HCV NS5B polymerase inhibitor

The drug described above: Deleobuvir sodium (JAN/USAN)
KEGG drug D10622

Classification:
* Drug groups > Antiviral > DG03198  Anti-HCV agent > DG02000  HCV NS5B polymerase inhibitor > DG01828  Deleobuvir
* Antimicrobials > Antivirals > Genome replication inhibitor > HCV NS5A/NS5B inhibitor

Comment:
* Treatment of hepatitis C infection
* Chemical structure group: DG01828

Cross-references:
* CAS: 1370023-80-5
* PubChem: 254741583
